CAC2, biotin carboxylase subunit CAC2 (Arabidopsis thaliana)
============================================================

Lipid-related gene in the LIPID MAPS Proteome Database (LMP009950). Gene ID 833497. UniProt F4JYE1, O04983, F4JYE0.

Synonyms: acetyl Co-enzyme a carboxylase biotin carboxylase subunit; ACETYL-COA CARBOXYLASE; CAC2; T26D22.8; T26D22_8
GO function: ATP binding (IEA); biotin carboxylase activity (IEA); metal ion binding (IEA)
Domains: ATP-grasp fold; ATP-grasp fold, subdomain 1; ATP-grasp fold, subdomain 2; Acetyl_CoA_COase_biotin_COase; Biotin carboxylase, C-terminal; Biotin carboxylation domain; Carbamoyl-phosphate synthase, large subunit, N-terminal; Carbamoyl-phosphate synthetase large subunit-like, ATP-binding domain; Pre-ATP-grasp domain; Rudiment single hybrid motif